MNXR102690: PI34P5K 18 0 18 0

Reaction: Pail345p hs 18 0 18 0 + ADP = Pail34p hs 18 0 18 0 + ATP
Not balanced or not checked.
Compounds:
- Pail345p hs 18 0 18 0 (MNXM147549; biggM:pail345p_hs_18_0_18_0)
- ADP (MNXM40333; chebi:456216), C10H12N5O10P2, charge -3, SMILES NC1=NC=NC2=C1N=CN2[C@@H]1O[C@H](COP(=O)([O-])OP(=O)([O-])[O-])[C@@H](O)[C@H]1O
- Pail34p hs 18 0 18 0 (MNXM148398; biggM:pail34p_hs_18_0_18_0)
- ATP (MNXM3; chebi:30616), C10H12N5O13P3, charge -4, SMILES NC1=NC=NC2=C1N=CN2[C@@H]1O[C@H](COP(=O)([O-])OP(=O)([O-])OP(=O)([O-])[O-])[C@@H](O)[C@H]1O

The same reaction in each source database:
- BiGG PI34P5K_18_0_18_0 (PI34P5K 18 0 18 0): ADP C10H12N5O10P2 + H+ + Pail345p hs 18 0 18 0[c] = ATP C10H12N5O13P3 + Pail34p hs 18 0 18 0[c]
